Nucleotide excision repair
Oxidative DNA Damage and Nucleotide Excision Repair. Joost P.M. Melis, et al. Antioxid Redox Signal. 2013 Jun 20;18(18):2409-2419. PMC3671630, F1

Nucleotide excision repair. Schematic overview of the nucleotide excision repair (NER) pathway. Damaged DNA is recognized by either initial factors of transcription-coupled repair (CSA and CSB) or global genome repair (a.o. XPC), which constitute the two different repair pathways in NER. After DNA damage recognition, the repair route progresses along the same way. After helix unwinding and verification of the damage, incisions are made to remove the faulty stretch of DNA. Finally, DNA synthesis and subsequent ligation reproduce the correct DNA sequence. To see this illustration in color, the reader is referred to the web version of this article at www.liebertpub.com/ars

Candidate Homo sapiens genes, from OCR of the figure and alias matching: DDB1, UVSSA, XPC, DDB2, POLE, POLK, PCNA, XRCC1, LIG3, XPA, ERCC1
